Roles of non-canonical Wnt pathways in osteoclast differentiation and function
The Regulation of Bone Metabolism and Disorders by Wnt Signaling. Kazuhiro Maeda, et al. Int J Mol Sci. 2019 Nov;20(22):5525. PMC6888566, F4

The roles of non-canonical Wnt pathways in osteoclast differentiation and function. Wnt5a-Ror2 signaling is crucial for osteoclastogenesis in both physiological and pathological conditions. In physiological bone remodeling, Wnt5a secreted from osteoblast-lineage cells binds Ror2 and activates JNK in osteoclast precursors, and in turn, c-Jun is recruited to Sp1 on the RANK promoter. This signaling enhances RANK expression in osteoclast precursors, thereby enhancing RANKL-induced osteoclastogenesis. In arthritis, synovial cells produce excess amounts of Wnt5a, which aggravates joint destruction. This pathway also activates Rho in an adapter protein Daam2-dependent manner. Subsequently, the Rho effector kinase Pkn3 binds to c-Src, which enhances the bone-resorbing activity through actin ring formation in mature osteoclasts. Wnt4 and Wnt16 are also secreted from osteoblasts and inhibit the RANKL-induced activation of NF-kB and NFATc1 signals, which in turn inhibit osteoclast differentiation. JNK: Jun N-terminal kinase, Daam2: dishevelled associated activator of morphogenesis, Pkn3: protein kinase N3.

Possible Homo sapiens genes, matched automatically to the figure's text: WNT5A, ROR2, DAAM2, RHO, JUN, SP1, PKN3, WNT16, WNT4, NFATC1, 100187907, DCSTAMP
